EC 5.1.3.11: cellobiose epimerase (BRENDA) (part 3 of 5)

kcat/KM:
- 0.000461 mM-1 s-1 for D-mannose (pH 8.0, 40°C, recombinant enzyme); Cellvibrio vulgaris [Saburi 2015]
- 0.0016 mM-1 s-1 for lactulose (pH 7.5, 50°C); Dictyoglomus turgidum [Kuschel 2016]
- 0.0016 mM-1 s-1 for lactulose (pH 7.5, 50°C, recombinant enzyme); Dictyoglomus turgidum [Kuschel 2016]
- 0.0034 mM-1 s-1 for lactulose (pH 7.5, 50°C); Caldicellulosiruptor saccharolyticus [Kuschel 2016]
- 0.0034 mM-1 s-1 for lactulose (pH 7.5, 50°C, recombinant enzyme); Caldicellulosiruptor saccharolyticus [Kuschel 2016]
- 0.0038 mM-1 s-1 for D-glucose (in 50 mM PIPES buffer (pH 7.5), at 75°C); Caldicellulosiruptor saccharolyticus [Park 2011]
- 0.0143 mM-1 s-1 for D-mannose (in 50 mM PIPES buffer (pH 7.5), at 75°C); Caldicellulosiruptor saccharolyticus [Park 2011]
- 0.019 mM-1 s-1 for lactose (F114A mutant, 100 mM sodium phosphate, pH 7.5, 20 mM lactose, 30°C); Ruminococcus albus [Ito 2009]
- 0.019 mM-1 s-1 for lactose (purified recombinant His-tagged enzyme, pH 7.0, 70°C); Dictyoglomus turgidum [Kim 2012b]
- 0.028 mM-1 s-1 for lactose (W303F mutant, 100 mM sodium phosphate, pH 7.5, 20 mM lactose, 30°C); Ruminococcus albus [Ito 2009]
- 0.037 mM-1 s-1 for cellobiose (purified recombinant His-tagged enzyme, pH 7.0, 70°C); Dictyoglomus turgidum [Kim 2012b]
- 0.06 mM-1 s-1 for cellobiose (M378T mutant, 100 mM sodium phosphate, pH 7.5, 20 mM cellobiose, 30°C); Ruminococcus albus [Ito 2009]
- 0.0705 mM-1 s-1 for lactose (pH 7.5, 80°C, recombinant wild-type enzyme); Caldicellulosiruptor saccharolyticus [Shen 2016]
- 0.0705 mM-1 s-1 for lactose (pH 7.5, 80°C, wild-type enzyme); Caldicellulosiruptor saccharolyticus [Shen 2016]
- 0.078 mM-1 s-1 for lactose (pH 7.5, 80°C, mutant enzyme E161D/S180P/S351G); Caldicellulosiruptor saccharolyticus [Shen 2015]
- 0.078 mM-1 s-1 for lactose (recombinant mutant E161D/S180P/S351G, pH 7.5, 80°C); Caldicellulosiruptor saccharolyticus [Shen 2015]
- 0.08 mM-1 s-1 for cellobiose (F114A mutant, 100 mM sodium phosphate, pH 7.5, 20 mM cellobiose, 30°C); Ruminococcus albus [Ito 2009]
- 0.0884 mM-1 s-1 for lactose (pH 7.5, 80°C, mutant enzyme A12S); Caldicellulosiruptor saccharolyticus [Shen 2016]
- 0.0884 mM-1 s-1 for lactose (pH 7.5, 80°C, recombinant mutant A12S); Caldicellulosiruptor saccharolyticus [Shen 2016]
- 0.1089 mM-1 s-1 for lactose (pH 7.5, 80°C, recombinant mutant A12S/K328I); Caldicellulosiruptor saccharolyticus [Shen 2016]
- 0.109 mM-1 s-1 for lactose (pH 7.5, 80°C, mutant enzyme A12S/K328I); Caldicellulosiruptor saccharolyticus [Shen 2016]
- 0.1389 mM-1 s-1 for lactose (pH 7.5, 80°C, recombinant mutant R5M/A12S/F231L/K328I); Caldicellulosiruptor saccharolyticus [Shen 2016]
- 0.139 mM-1 s-1 for lactose (pH 7.5, 80°C, mutant enzyme R5M/A12S/F231L/K328I); Caldicellulosiruptor saccharolyticus [Shen 2016]
- 0.14 mM-1 s-1 for lactose (pH 7.5, 80°C, wild-type enzyme); Caldicellulosiruptor saccharolyticus [Shen 2015]
- 0.14 mM-1 s-1 for lactose (recombinant wild-type enzyme, pH 7.5, 80°C); Caldicellulosiruptor saccharolyticus [Shen 2015]
- 0.181 mM-1 s-1 for lactose (pH 7.5, 80°C, mutant enzyme E161D/N365P); Caldicellulosiruptor saccharolyticus [Shen 2015]
- 0.181 mM-1 s-1 for lactose (recombinant mutant E161D/N365P, pH 7.5, 80°C); Caldicellulosiruptor saccharolyticus [Shen 2015]
- 0.21 mM-1 s-1 for lactose (pH 7.5, 80°C, mutant enzyme R5M/A12S/I52V/F231L/K328I); Caldicellulosiruptor saccharolyticus [Shen 2016]
- 0.2101 mM-1 s-1 for lactose (pH 7.5, 80°C, recombinant mutant R5M/A12S/I52V/F231L/K328I); Caldicellulosiruptor saccharolyticus [Shen 2016]
- 0.222 mM-1 s-1 for lactose (pH 7.5, 30°C, recombinant enzyme); Pedobacter heparinus [Saburi 2016]
- 0.23 mM-1 s-1 for cellobiose (M106T mutant, 100 mM sodium phosphate, pH 7.5, 20 mM cellobiose, 30°C); Ruminococcus albus [Ito 2009]
- 0.237 mM-1 s-1 for cellobiose (pH 7.5, 30°C, recombinant enzyme); Pedobacter heparinus [Saburi 2016]
- 0.248 mM-1 s-1 for lactose (recombinant enzyme, pH 7.0, 60°C); Thermoanaerobacterium saccharolyticum [Chen 2015]
- 0.25 mM-1 s-1 for cellobiose (M179T mutant, 100 mM sodium phosphate, pH 7.5, 20 mM cellobiose, 30°C); Ruminococcus albus [Ito 2009]
- 0.268 mM-1 s-1 for lactose (pH 7.5, 30°C, recombinant enzyme); Saccharophagus degradans [Saburi 2016]
- 0.27 mM-1 s-1 for lactose (pH 7.5, 30°C, recombinant enzyme); Herpetosiphon aurantiacus [Saburi 2016]
- 0.285 mM-1 s-1 for lactose (R377A mutant, 100 mM sodium phosphate, pH 7.5, 20 mM lactose, 30°C); Ruminococcus albus [Ito 2009]
- 0.33 mM-1 s-1 for epilactose (pH 7.5, 50°C); Dictyoglomus turgidum [Kuschel 2016]
- 0.33 mM-1 s-1 for epilactose (pH 7.5, 50°C, recombinant enzyme); Dictyoglomus turgidum [Kuschel 2016]
- 0.37 mM-1 s-1 for cellobiose (M96T mutant, 100 mM sodium phosphate, pH 7.5, 20 mM cellobiose, 30°C); Ruminococcus albus [Ito 2009]
- 0.37 mM-1 s-1 for epilactose (pH 7.5, 50°C); Caldicellulosiruptor saccharolyticus [Kuschel 2016]
- 0.37 mM-1 s-1 for epilactose (pH 7.5, 50°C, recombinant enzyme); Caldicellulosiruptor saccharolyticus [Kuschel 2016]
- 0.417 mM-1 s-1 for cellobiose (recombinant enzyme, pH 7.0, 60°C); Thermoanaerobacterium saccharolyticum [Chen 2015]
- 0.43 mM-1 s-1 for cellobiose (W303F mutant, 100 mM sodium phosphate, pH 7.5, 20 mM cellobiose, 30°C); Ruminococcus albus [Ito 2009]
- 0.447 mM-1 s-1 for lactose (pH 7.5, 30°C, recombinant enzyme); Spirosoma linguale [Saburi 2016]
- 0.451 mM-1 s-1 for lactose (pH 7.5, 30°C, recombinant enzyme); [Eubacterium] cellulosolvens [Saburi 2016]
- 0.469 mM-1 s-1 for lactose (pH 7.5, 30°C, recombinant enzyme); Dyadobacter fermentans [Saburi 2016]
- 0.501 mM-1 s-1 for lactose (pH 7.5, 30°C, recombinant enzyme); Flavobacterium johnsoniae [Saburi 2016]
- 0.51 mM-1 s-1 for lactose (pH 7.5, 50°C); Dictyoglomus turgidum [Kuschel 2016]
- 0.51 mM-1 s-1 for lactose (pH 7.5, 50°C, recombinant enzyme); Dictyoglomus turgidum [Kuschel 2016]
- 0.55 mM-1 s-1 for lactose (pH 7.5, 50°C); Caldicellulosiruptor saccharolyticus [Kuschel 2016]
- 0.55 mM-1 s-1 for lactose (pH 7.5, 50°C, recombinant enzyme); Caldicellulosiruptor saccharolyticus [Kuschel 2016]
- 0.58 mM-1 s-1 for cellobiose (M62T mutant, 100 mM sodium phosphate, pH 7.5, 20 mM cellobiose, 30°C); Ruminococcus albus [Ito 2009]
- 0.61 mM-1 s-1 for cellobiose (M95T mutant, 100 mM sodium phosphate, pH 7.5, 20 mM cellobiose, 30°C); Ruminococcus albus [Ito 2009]
- 0.648 mM-1 s-1 for lactose (pH 7.5, 30°C, recombinant enzyme); Cellvibrio vulgaris [Saburi 2016]
- 0.648 mM-1 s-1 for lactose (pH 8.0, 40°C, recombinant enzyme); Cellvibrio vulgaris [Saburi 2015]
- 0.663 mM-1 s-1 for cellobiose (pH 7.5, 30°C, recombinant enzyme); Herpetosiphon aurantiacus [Saburi 2016]
- 0.72 mM-1 s-1 for cellobiose (R377A mutant, 100 mM sodium phosphate, pH 7.5, 20 mM cellobiose, 30°C); Ruminococcus albus [Ito 2009]
- 0.735 mM-1 s-1 for lactose (pH 7.5, 30°C, recombinant enzyme); Teredinibacter turnerae [Saburi 2016]
- 0.75 mM-1 s-1 for cellobiose (pH 7.5, 30°C, recombinant enzyme); Flavobacterium johnsoniae [Saburi 2016]
- 0.773 mM-1 s-1 for lactose (recombinant His6-tagged enzyme, pH 7.5, 70°C); Caldicellulosiruptor obsidiansis [Chen 2017]
- 0.8 mM-1 s-1 for cellobiose (M270T mutant, 100 mM sodium phosphate, pH 7.5, 20 mM cellobiose, 30°C); Ruminococcus albus [Ito 2009]
- 0.833 mM-1 s-1 for cellobiose (pH 7.5, 30°C, recombinant enzyme); Teredinibacter turnerae [Saburi 2016]
- 1.08 mM-1 s-1 for lactose (W55F mutant, 100 mM sodium phosphate, pH 7.5, 20 mM lactose, 30°C); Ruminococcus albus [Ito 2009]
- 1.12 mM-1 s-1 for lactose (pH 7.5, 30°C, recombinant enzyme); Dictyoglomus turgidum [Saburi 2016]
- 1.15 mM-1 s-1 for cellobiose (pH 7.5, 30°C, recombinant enzyme); Saccharophagus degradans [Saburi 2016]
- 1.17 mM-1 s-1 for cellobiose (M380T mutant, 100 mM sodium phosphate, pH 7.5, 20 mM cellobiose, 30°C); Ruminococcus albus [Ito 2009]
- 1.34 mM-1 s-1 for cellobiose (pH 7.5, 30°C, recombinant enzyme); Dyadobacter fermentans [Saburi 2016]
- 1.421 mM-1 s-1 for cellobiose (recombinant His6-tagged enzyme, pH 7.5, 70°C); Caldicellulosiruptor obsidiansis [Chen 2017]
- 1.57 mM-1 s-1 for cellobiose (M212T mutant, 100 mM sodium phosphate, pH 7.5, 20 mM cellobiose, 30°C); Ruminococcus albus [Ito 2009]
- 1.58 mM-1 s-1 for cellobiose (pH 7.5, 30°C, recombinant enzyme); Cellvibrio vulgaris [Saburi 2016]
- 1.58 mM-1 s-1 for cellobiose (pH 8.0, 40°C, recombinant enzyme); Cellvibrio vulgaris [Saburi 2015]
- 1.58 mM-1 s-1 for lactose (pH 7.5, 30°C, recombinant enzyme); Ruminococcus albus [Saburi 2016]
- 1.58 mM-1 s-1 for lactose (recombinant enzyme, 100 mM sodium phosphate, 20 mM lactose, pH 7.5, 30°C); Ruminococcus albus [Senoura 2009]
- 1.58 mM-1 s-1 for lactose (wild type, 100 mM sodium phosphate, pH 7.5, 20 mM lactose, 30°C); Ruminococcus albus [Ito 2009]
- 1.69 mM-1 s-1 for cellobiose (W55F mutant, 100 mM sodium phosphate, pH 7.5, 20 mM cellobiose, 30°C); Ruminococcus albus [Ito 2009]
- 10.2 mM-1 s-1 for 4-O-beta-D-mannopyranosyl-beta-D-mannopyranose (pH 7.5, 30°C, recombinant enzyme); Spirochaeta thermophila [Saburi 2016]
- 10.2 mM-1 s-1 for mannobiose (pH 7.0, 60°C); Spirochaeta thermophila [Park 2013]
- 11 mM-1 s-1 for cellobiose (recombinant enzyme, pH 7.5, 30°C); uncultured bacterium [Wasaki 2015]
- 12.1 mM-1 s-1 for lactose (pH 7.5, 30°C, recombinant enzyme); Bacteroides fragilis [Saburi 2016]
- 12.1 mM-1 s-1 for lactose (recombinant enzyme, 100 mM sodium phosphate, 20 mM lactose, pH 7.5, 30°C); Bacteroides fragilis [Senoura 2009]
- 18 mM-1 s-1 for cellobiose (pH 7.5, 30°C, recombinant enzyme); Bacteroides fragilis [Saburi 2016]
- 18.1 mM-1 s-1 for cellobiose (recombinant enzyme, 100 mM sodium phosphate, 20 mM cellobiose, pH 7.5, 30°C); Bacteroides fragilis [Senoura 2009]
- 18.9 mM-1 s-1 for 4-O-beta-D-mannopyranosyl-beta-D-mannopyranose (pH 7.5, 30°C, recombinant enzyme); Bacteroides fragilis [Saburi 2016]
- 19.4 mM-1 s-1 for 4-O-beta-D-mannopyranosyl-beta-D-mannopyranose (pH 7.5, 30°C, recombinant enzyme); Rhodothermus marinus [Saburi 2016]
- 2.13 mM-1 s-1 for cellobiose (pH 7.5, 30°C, recombinant enzyme); Spirosoma linguale [Saburi 2016]
- 2.23 mM-1 s-1 for cellobiose (pH 7.5, 30°C, recombinant enzyme); Dictyoglomus turgidum [Saburi 2016]
- 2.52 mM-1 s-1 for cellobiose (pH 7.5, 30°C, recombinant enzyme); [Eubacterium] cellulosolvens [Saburi 2016]
- 2.97 mM-1 s-1 for cellobiose (pH 6.3, 60°C, recombinnat enzyme); Rhodothermus marinus [Ojima 2011]
- 2.97 mM-1 s-1 for cellobiose (pH 7.5, 30°C, recombinant enzyme); Rhodothermus marinus [Saburi 2016]
- 23 mM-1 s-1 for 4-O-beta-D-mannopyranosyl-beta-D-mannopyranose (pH 7.5, 30°C, recombinant enzyme); Ruminococcus albus [Saburi 2016]
- 25.3 mM-1 s-1 for 4-O-beta-D-mannopyranosyl-beta-D-mannopyranose (pH 7.5, 30°C, recombinant enzyme); Cellvibrio vulgaris [Saburi 2016]
- 25.3 mM-1 s-1 for 4-O-beta-D-mannopyranosyl-beta-D-mannopyranose (pH 8.0, 40°C, recombinant enzyme); Cellvibrio vulgaris [Saburi 2015]
- 3.85 mM-1 s-1 for lactose (pH 6.3, 60°C, recombinnat enzyme); Rhodothermus marinus [Ojima 2011]
- 3.85 mM-1 s-1 for lactose (pH 7.5, 30°C, recombinant enzyme); Rhodothermus marinus [Saburi 2016]
- 4.5 mM-1 s-1 for mannobiose (recombinant enzyme, pH 7.5, 25°C); uncultured bacterium [Wasaki 2015]
- 4.62 mM-1 s-1 for cellobiose (pH 7.5, 30°C, recombinant enzyme); Ruminococcus albus [Saburi 2016]
- 4.62 mM-1 s-1 for cellobiose (recombinant enzyme, 100 mM sodium phosphate, 20 mM cellobiose, pH 7.5, 30°C); Ruminococcus albus [Senoura 2009]
- 4.62 mM-1 s-1 for cellobiose (wild type enzyme, 100 mM sodium phosphate, pH 7.5, 20 mM cellobiose, 30°C); Ruminococcus albus [Ito 2009]
- 42.8 mM-1 s-1 for cellobiose (recombinant enzyme, pH 7.5, 25°C); uncultured bacterium [Wasaki 2015]
- 6.33 mM-1 s-1 for mannobiose (recombinant enzyme, pH 7.5, 30°C); uncultured bacterium [Wasaki 2015]
- 6.5 mM-1 s-1 for cellobiose (pH 7.0, 60°C); Spirochaeta thermophila [Park 2013]
- 6.51 mM-1 s-1 for cellobiose (pH 7.5, 30°C, recombinant enzyme); Spirochaeta thermophila [Saburi 2016]

Specific activity:
- isomerase and epimerase activities of wild-type and mutant enzymes, overview; Caldicellulosiruptor saccharolyticus [Park 2017]
- 0.009 µmol/min/mg (substrate: 4-O-alpha-D-glucopyranosyl-D-mannose, pH 7.0, 60°C); Spirochaeta thermophila [Park 2013]
- 0.0095 µmol/min/mg (in 50 mM PIPES buffer (pH 7.5) containing 10 mM D-fructose as substrate at 75°C); Caldicellulosiruptor saccharolyticus [Park 2011]
- 0.02 µmol/min/mg (substrate: D-glucose, pH 7.0, 60°C); Spirochaeta thermophila [Park 2013]
- 0.035 µmol/min/mg (in 50 mM PIPES buffer (pH 7.5) containing 10 mM D-glucose as substrate at 75°C); Caldicellulosiruptor saccharolyticus [Park 2011]
- 0.04 µmol/min/mg (in 50 mM PIPES buffer (pH 7.5) containing 10 mM D-xylose as substrate at 75°C); Caldicellulosiruptor saccharolyticus [Park 2011]
- 0.05 µmol/min/mg (substrate: D-mannose, pH 7.0, 60°C); Spirochaeta thermophila [Park 2013]
- 0.06 µmol/min/mg (in 50 mM PIPES buffer (pH 7.5) containing 10 mM D-lyxose as substrate at 75°C); Caldicellulosiruptor saccharolyticus [Park 2011]
- 0.1 µmol/min/mg (substrate: cellotriose, pH 7.0, 60°C); Spirochaeta thermophila [Park 2013]
- 0.15 µmol/min/mg (in 50 mM PIPES buffer (pH 7.5) containing 10 mM D-mannose as substrate at 75°C); Caldicellulosiruptor saccharolyticus [Park 2011]
- 0.42 µmol/min/mg (substrate: maltotriose, pH 7.0, 60°C); Spirochaeta thermophila [Park 2013]
- 0.44 µmol/min/mg (F114A mutant, kinetic value for cellobiose); Ruminococcus albus [Ito 2009]
- 0.53 µmol/min/mg (W303F mutant, kinetic value for cellobiose); Ruminococcus albus [Ito 2009]
- 1.15 µmol/min/mg (F114A mutant, kinetic value for cellobiose); Ruminococcus albus [Ito 2009]
- 1.4 µmol/min/mg (M378T mutant, kinetic value for cellobiose); Ruminococcus albus [Ito 2009]
- 10.4 µmol/min/mg (purified recombinant enzyme, pH 7.5, 30°C, substrate lactose); uncultured bacterium [Wasaki 2015]
- 10.77 µmol/min/mg (purified recombinant wild-type enzyme, pH 7.5, 80°C, substrate lactose); Caldicellulosiruptor saccharolyticus [Shen 2015]
- 10.77 µmol/min/mg (substrate: lactose, pH 7.5, 80°C, wild-type enzyme); Caldicellulosiruptor saccharolyticus [Shen 2016]
- 10.9 µmol/min/mg (M62T mutant, kinetic value for cellobiose); Ruminococcus albus [Ito 2009]
- 12.06 µmol/min/mg (purified recombinant mutant E161D/N365P, pH 7.5, 80°C, substrate lactose); Caldicellulosiruptor saccharolyticus [Shen 2015]
- 12.1 µmol/min/mg (R377A mutant, kinetic value for cellobiose); Ruminococcus albus [Ito 2009]
- 12.3 µmol/min/mg (M95T mutant, kinetic value for cellobiose); Ruminococcus albus [Ito 2009]
- 13.5 µmol/min/mg (substrate lactose, recombinant enzyme, pH 7.0, 60°C); Thermoanaerobacterium saccharolyticum [Chen 2015]
- 13.68 µmol/min/mg (substrate: lactose, pH 7.5, 80°C, mutant enzyme A12S); Caldicellulosiruptor saccharolyticus [Shen 2016]
- 14.2 µmol/min/mg (purified recombinant His-tagged enzyme, substrate lactose, pH 7.0, 70°C); Dictyoglomus turgidum [Kim 2012b]
- 14.3 µmol/min/mg (substrate: 4-O-beta-D-glucopyranosyl-D-mannose, pH 7.0, 60°C); Spirochaeta thermophila [Park 2013]
- 15.48 µmol/min/mg (substrate cellobiose, recombinant enzyme, pH 7.0, 60°C); Thermoanaerobacterium saccharolyticum [Chen 2015]
- 15.5 µmol/min/mg (substrate: lactose, pH 7.0, 60°C); Spirochaeta thermophila [Park 2013]
- 16.8-24.4 µmol/min/mg (purified recombinant His-tagged enzyme, substrate cellolbiose, pH 7.0, 70°C); Dictyoglomus turgidum [Kim 2012b]
- 17.45 µmol/min/mg (substrate: lactose, pH 7.5, 80°C, mutant enzyme A12S/K328I); Caldicellulosiruptor saccharolyticus [Shen 2016]
- 19.6 µmol/min/mg (substrate: lactose, pH 7.5, 80°C, mutant enzyme R5M/A12S/F231L/K328I); Caldicellulosiruptor saccharolyticus [Shen 2016]
- 201 µmol/min/mg (purified recombinant enzyme, pH 7.5, 25°C, substrate beta-1,4-mannobiose); uncultured bacterium [Wasaki 2015]
- 21.1 µmol/min/mg (purified recombinant enzyme, pH 7.5, 30°C, substrate epilactose); uncultured bacterium [Wasaki 2015]
- 21.8 µmol/min/mg (substrate: cellobiose, pH 7.0, 60°C); Caldicellulosiruptor saccharolyticus [Park 2013]
- 22.7 µmol/min/mg (W55F mutant, kinetic value for cellobiose); Ruminococcus albus [Ito 2009]
- 25.5 µmol/min/mg (substrate: mannobiose, pH 7.0, 60°C); Spirochaeta thermophila [Park 2013]
- 25.8 µmol/min/mg (M380T mutant, kinetic value for cellobiose); Ruminococcus albus [Ito 2009]
- 25.85 µmol/min/mg (recombinant enzyme activity in vivo, substrate lactose, pH 7.0, 10°C); Butyrivibrio sp. AE2015 [Kuschel 2017]
- 28.4 µmol/min/mg (recombinant enzyme, substrate is lactose); Ruminococcus albus [Senoura 2009]
- 28.4 µmol/min/mg (substrate lactose, pH 7.5, 30°C); Ruminococcus albus [Ito 2008]
- 28.4 µmol/min/mg (wild type enzyme, kinetic value for lactose); Ruminococcus albus [Ito 2009]
- 29.2 µmol/min/mg (substrate: cellobiose, pH 7.0, 60°C); Spirochaeta thermophila [Park 2013]
- 29.8 µmol/min/mg (substrate mannobiose, recombinant enzyme, pH 7.0, 60°C); Thermoanaerobacterium saccharolyticum [Chen 2015]
- 29.9 µmol/min/mg (crude extract after expression in Escherichia coli cells); Bacteroides fragilis [Senoura 2009]
- 3 µmol/min/mg (the specific activity toward cellobiose is 35 micromol/min/mg at a pH optimum 7.8 in 100 mM glycylglycine buffer); Ruminococcus albus [Ito 2007]
- 3.6 µmol/min/mg (in 50 mM PIPES buffer (pH 7.5) containing 10 mM cellobiose as substrate at 75°C); Caldicellulosiruptor saccharolyticus [Park 2011]
- 30 µmol/min/mg (purified recombinnat His-tagged enzyme, substrate lactose, pH 7.5, 80°C); Caldicellulosiruptor saccharolyticus [Kim 2012a]
- 30.08 µmol/min/mg (substrate: lactose, pH 7.5, 80°C, mutant enzyme R5M/A12S/I52V/F231L/K328I); Caldicellulosiruptor saccharolyticus [Shen 2016]
- 311.34 µmol/min/mg (recombinant enzyme activity in vivo, substrate lactose, pH 7.0, 10°C); Rhodothermus marinus [Kuschel 2017]
- 38.81 µmol/min/mg (recombinant enzyme activity in vivo, substrate lactose, pH 7.0, 10°C); Ruminococcus albus [Kuschel 2017]
- 41.9 µmol/min/mg (substrate: mannobiose, pH 7.0, 60°C); Caldicellulosiruptor saccharolyticus [Park 2013]
- 42 µmol/min/mg (W55F mutant, kinetic value for cellobiose); Ruminococcus albus [Ito 2009]
- 46.91 µmol/min/mg (recombinant enzyme activity in vivo, substrate lactose, pH 7.0, 10°C); Dyadobacter fermentans [Kuschel 2017]
- 5.6 µmol/min/mg (M106T mutant, kinetic value for cellobiose); Ruminococcus albus [Ito 2009]
- 5.99 µmol/min/mg (W303F mutant, kinetic value for cellobiose); Ruminococcus albus [Ito 2009]
- 51 µmol/min/mg (recombinant enzyme, substrate is cellobiose); Ruminococcus albus [Senoura 2009]
- 51 µmol/min/mg (substrate cellobiose, pH 7.5, 30°C); Ruminococcus albus [Ito 2008]
- 51 µmol/min/mg (wild type enzyme, kinetic value for cellobiose); Ruminococcus albus [Ito 2009]
- 58.3 µmol/min/mg (recombinant enzyme after first purification step on a DEAE Sepharose FF column); Bacteroides fragilis [Senoura 2009]
- 58.91 µmol/min/mg (recombinant enzyme activity in vivo, substrate lactose, pH 7.0, 10°C); Firmicutes bacterium [Kuschel 2017]
- 6.3 µmol/min/mg (M179T mutant, kinetic value for cellobiose); Ruminococcus albus [Ito 2009]
- 6.3 µmol/min/mg (substrate: mannotriose, pH 7.0, 60°C); Spirochaeta thermophila [Park 2013]
- 6.35 µmol/min/mg (M212T mutant, kinetic value for cellobiose); Ruminococcus albus [Ito 2009]
- 6.6 µmol/min/mg (R377A mutant, kinetic value for cellobiose); Ruminococcus albus [Ito 2009]
- 6.89 µmol/min/mg (purified recombinant mutant E161D/S180P/S351G, pH 7.5, 80°C, substrate lactose); Caldicellulosiruptor saccharolyticus [Shen 2015]
- 61.8 µmol/min/mg (recombinant enzyme after second purification step on a hydroxyapatite column, substrate is cellobiose); Bacteroides fragilis [Senoura 2009]
- 62.3 µmol/min/mg (purified recombinant enzyme, pH 7.5, 25°C, substrate cellobiose); uncultured bacterium [Wasaki 2015]
- 7.7 µmol/min/mg (purified recombinant enzyme, pH 7.5, 25°C, substrate epilactose); uncultured bacterium [Wasaki 2015]
- 7.8 µmol/min/mg (substrate: epilactose, pH 7.0, 60°C); Spirochaeta thermophila [Park 2013]
- 71.6 µmol/min/mg (purified recombinant enzyme, pH 7.5, 30°C, substrate cellobiose); uncultured bacterium [Wasaki 2015]
- 74.39 µmol/min/mg (purified recombinant enzyme, pH 7.5, 50°C, substrate lactose); Caldicellulosiruptor saccharolyticus [Kuschel 2016]
- 76.78 µmol/min/mg (recombinant enzyme activity in vivo, substrate lactose, pH 7.0, 10°C); Bacteroides fragilis [Kuschel 2017]
- 79.7 µmol/min/mg (recombinant enzyme after second purification step on a hydroxyapatite column, substrate is lactose); Bacteroides fragilis [Senoura 2009]
- 8.73 µmol/min/mg (M96T mutant, kinetic value for cellobiose); Ruminococcus albus [Ito 2009]
- 9 µmol/min/mg (M270T mutant, kinetic value for cellobiose); Ruminococcus albus [Ito 2009]
- 9.06 µmol/min/mg (purified recombinant enzyme, pH 7.5, 25°C, substrate lactose); uncultured bacterium [Wasaki 2015]
- 9.9 µmol/min/mg (substrate: maltose, pH 7.0, 60°C); Spirochaeta thermophila [Park 2013]
- 90.58 µmol/min/mg (purified recombinant enzyme, pH 7.5, 50°C, substrate lactose); Dictyoglomus turgidum [Kuschel 2016]
- 93.6 µmol/min/mg (purified recombinant His6-tagged enzyme, substrate lactose, pH 7.5, 70°C); Caldicellulosiruptor obsidiansis [Chen 2017]
- 97.5 µmol/min/mg (purified recombinant enzyme, pH 7.5, 30°C, substrate beta-1,4-mannobiose); uncultured bacterium [Wasaki 2015]

Function:
- determination of residues involved in substrate recognition, overview; Rhodothermus marinus [Fujiwara 2014]
- enzyme structure-function relationship, overview; Ruminococcus albus, [Eubacterium] cellulosolvens, Bacteroides fragilis, Caldicellulosiruptor saccharolyticus, Rhodothermus marinus, Dyadobacter fermentans, Dictyoglomus turgidum, Flavobacterium johnsoniae, Herpetosiphon aurantiacus, Pedobacter heparinus, Saccharophagus degradans, Spirosoma linguale, Spirochaeta thermophila, Teredinibacter turnerae, Cellvibrio vulgaris [Saburi 2016]
- three-dimensional structure and substrate binding structure analysis, residues Tyr114 and Asn184 play an important role in binding epilactose, overview. The active site, with its triple histidine center, is located inside the (alpha/alpha)6 barrel structure of the catalytic domain. Two essential conserved histidine residues, His247 and His377, and a third histidine residue located at the bottom of the substrate binding site are required for catalysis. Y114 and N184 in the catalyt domain are located at the interface of the mannose moiety of epilactose in the enzyme-product complex; Caldicellulosiruptor saccharolyticus [Park 2017]
- three-dimensional structure, structure modeling; Caldicellulosiruptor saccharolyticus [Shen 2015]
- evolution (structure, active site, and reaction mechanism of cellobiose 2-epimerase are similar to those of N-acyl-D-glucosamine 2-epimerase); Dictyoglomus turgidum [Kim 2012b]
- evolution (the cluster of CE and CE-like proteins is functionally and evolutionarily separated from that of N-acetyl-D-glucosamine 2-epimerase (AGE) and AGE-like proteins, phylogenetic analysis); uncultured bacterium [Wasaki 2015]
- evolution (the structure of RaCE shows strong similarity to those of N-acetyl-D-glucosamine 2-epimerase and aldose-ketose isomerase YihS with a high degree of conservation of residues around the catalytic center, although sequence identity between them is low); Ruminococcus albus [Fujiwara 2013]
- metabolism (the enzyme is responsible for conversion of beta-1,4-mannobiose to 4-O-beta-D-mannosyl-D-glucose in mannan metabolism); Rhodothermus marinus [Fujiwara 2014]
- physiological function (Caldicellulosiruptor saccharolyticus cellobiose 2-epimerase (CsCE) catalyses the single substrate lactose into lactulose and is a highly efficient enzyme for the enzymatic synthesis of lactulose); Caldicellulosiruptor saccharolyticus [Wang 2015]
- physiological function (cellobiose 2-epimerase from the thermophile Caldicellulosiruptor saccharolyticus (CsCE) catalyzes the isomerization of lactose into lactulose, a non-digestible disaccharide widely used in food and pharmaceutical industries); Caldicellulosiruptor saccharolyticus [Shen 2015]
- physiological function (physiological function of cellobiose 2-epimerase in carbohydrate metabolism, overview); Ruminococcus albus, [Eubacterium] cellulosolvens, Bacteroides fragilis, Caldicellulosiruptor saccharolyticus, Rhodothermus marinus, Dyadobacter fermentans, Dictyoglomus turgidum, Flavobacterium johnsoniae, Herpetosiphon aurantiacus, Pedobacter heparinus, Saccharophagus degradans, Spirosoma linguale, Spirochaeta thermophila, Teredinibacter turnerae, Cellvibrio vulgaris [Saburi 2016]
- physiological function (the enzyme reversibly converts D-glucose residues into D-mannose residues at the reducing end of unmodified beta-1,4-linked oligosaccharides, including beta-1,4-mannobiose, cellobiose, and lactose); Caldicellulosiruptor saccharolyticus [Park 2017]

Variants:
- Y114X mutants are found to lose activity entirely, while the parental enzyme and the Y114E mutant enzyme show increased isomerization activity from lactose to lactulose at 65°C. Isomerase and epimerase activities of wild-type and mutant enzymes, overview; Caldicellulosiruptor saccharolyticus [Park 2017]
- efficient production of lactulose from whey powder, a by-product of cheese industry, by cellobiose 2-epimerase in an enzymatic membrane reactor using the recombinant enzyme, expressed in Bacillus subtilis, with great operational stability, method optimization and evaluation, overview. Optimal pH stability is displayed between pH 7.0 and 8.0. The transformation of whey powder solution into lactulose is conducted by 7.5 U/mg enzyme CsCE at 70°C in 50 mL 50 mM PBS, pH 7.0, with different concentration whey powder (lactose), 58.5% lactose is obtained from whey powder compared to 29.6% by the chemical method; Caldicellulosiruptor saccharolyticus [Wu 2017]
- enzyme production evaluation for large-sclae production, parameters, overview; Flavobacterium johnsoniae, Pedobacter heparinus, Cellulosilyticum lentocellum, Dysgonomonas gadei [Krewinkel 2014, Krewinkel 2015]
- immobilization of the purified recombinant enzyme on an anion exchange resin and conversion of lactose to epilactose in a chromatographic column, method development and evaluation, overview; Rhodothermus marinus [Sato 2012]
- lactulose production from lactose by recombinant cellobiose 2-epimerase in permeabilised Escherichia coli ethanol-permeabilised cells. The reaction conditions for maximum lactulose production are optimised to be 600 g/l lactose, pH 7.5, 80°C and 12.5 U ml of whole-cell biocatalyst. After incubated at Na2HPO4-NaH2PO4 buffer for 2 h, approximately 390.59 g/l lactulose is obtained with a conversion yield of 65.1%. Method optimization, detailed overview. A Na2HPO4-NaH2PO4 buffer system results in the highest lactulose conversion yield and the lowest epilactose production; Caldicellulosiruptor saccharolyticus [Wang 2015]
- sequence analysis shows that the gene shares a very low level of homology with N-acetyl-D-glucosamine 2-epimerases (EC 5.1.3.8), but no significant homology to any other epimerases reported to date; Ruminococcus albus [Ito 2007]
- A12S (random mutagenesis, the mutant shows increased activity compared to the wild-type); Caldicellulosiruptor saccharolyticus [Shen 2016]
- A12S (t1/2 at 80°C increases approximately 20 min compared with that of the wild-type enzyme); Caldicellulosiruptor saccharolyticus [Shen 2016]
- A12S/K328I (random mutagenesis, the mutant shows increased activity compared to the wild-type); Caldicellulosiruptor saccharolyticus [Shen 2016]
- A12S/K328I (t1/2 at 80°C decreases approximately 8 min compared with that of the wild-type enzyme); Caldicellulosiruptor saccharolyticus [Shen 2016]
- E161D (site-directed mutagenesis, the mutant shows increased thermostability compared to the wild-type enzyme); Caldicellulosiruptor saccharolyticus [Shen 2015]
- E161D/N365P (compared to the wild-type enzyme the mutant enzyme shows approximately 4fold increase in the t1/2 value at 80°C and a 1.3fold increase in catalytic efficiency for lactulose production. Its reaction temperature for maximum activity increases from 80°C to 87.5°C, and half denaturating guanidine-HCl concentration increased from 3.16 M to 3.55 M); Caldicellulosiruptor saccharolyticus [Shen 2015]
- E161D/N365P (site-directed mutagenesis, the mutant's half-life is approximately 4fold higher than that of the wild-type enzyme. The reaction temperature for maximum activity increased from 80°C to 87.5°C, and catalytic efficiency (kcat/Km) for lactulose production is increased 29%. The mutant E161D/N365P is more stable against chemical denaturation and shows also a broader pH profile than the wild-type. The most thermostable mutant E161D/N365P displays a 1.12 and 1.32fold increase in isomerization activity and epimerization activity, respectively); Caldicellulosiruptor saccharolyticus [Shen 2015]
- E161D/S180P/S351G (compared to the wild-type enzyme the mutant enzyme shows approximately 3.3fold increase in the t1/2 value at 80°C. Catalytic efficiency (kcat/Km) of mutant E161D/S180P/S351G decreases to approximately 56% of the wild type enzyme with a 1.6fold increase in apparent Km value); Caldicellulosiruptor saccharolyticus [Shen 2015]
- E161D/S180P/S351G (site-directed mutagenesis, the mutant shows a 3.3fold increase in half-life compared to wild-type, the mutant has both decreased isomerization activity and epimerization activity compared to the wild-type); Caldicellulosiruptor saccharolyticus [Shen 2015]
- E161D/S180P/S351G/N365P (site-directed mutagenesis, the mutant shows reduced thermostability compared to the wild-type enzyme); Caldicellulosiruptor saccharolyticus [Shen 2015]
- E246A (production by site-directed mutagenesis, complete loss of activity towards cellobiose and lactose); Ruminococcus albus [Ito 2009]
- E246Q (production by site-directed mutagenesis, complete loss of activity towards cellobiose and lactose); Ruminococcus albus [Ito 2009]
- E308A (production by site-directed mutagenesis, complete loss of activity towards cellobiose and lactose); Ruminococcus albus [Ito 2009]
- E308D (production by site-directed mutagenesis, complete loss of activity towards cellobiose and lactose); Ruminococcus albus [Ito 2009]
- E308Q (production by site-directed mutagenesis, complete loss of activity towards cellobiose and lactose); Ruminococcus albus [Ito 2009]
- E94G (site-directed mutagenesis, the mutant shows increased thermostability compared to the wild-type enzyme); Caldicellulosiruptor saccharolyticus [Shen 2015]
- E94G/E161D (site-directed mutagenesis, the mutant shows a similar half-life compared to wild-type); Caldicellulosiruptor saccharolyticus [Shen 2015]
- F114A (production by site-directed mutagenesis, mutant has a very low specific activity toward cellobiose and lactose, residue protrudes into the active-site cleft in the model core barrel structure); Ruminococcus albus [Ito 2009]
- H184A (site-directed mutagenesis); Ruminococcus albus [Fujiwara 2013]
- H184N (site-directed mutagenesis); Ruminococcus albus [Fujiwara 2013]
- H243A (production by site-directed mutagenesis, complete loss of activity towards cellobiose and lactose); Ruminococcus albus [Ito 2009]
- H243K (production by site-directed mutagenesis, complete loss of activity towards cellobiose and lactose); Ruminococcus albus [Ito 2009]
- H243R (production by site-directed mutagenesis, complete loss of activity towards cellobiose and lactose); Ruminococcus albus [Ito 2009]

References:
[Ito 2007] Ito, S.; Hamada, S.; Yamaguchi, K.; Umene, S.; Ito, H.; Matsui, H.; Ozawa, T.; Taguchi, H.; Watanabe, J.; Wasaki, J.; Ito, S. Cloning and sequencing of the cellobiose 2-epimerase gene from an obligatory anaerobe, Ruminococcus albus (2007), Biochem. Biophys. Res. Commun., 360, 640-645.
[Ito 2008] Ito, S.; Taguchi, H.; Hamada, S.; Kawauchi, S.; Ito, H.; Senoura, T.; Watanabe, J.; Nishimukai, M.; Ito, S.; Matsui, H. Enzymatic properties of cellobiose 2-epimerase from Ruminococcus albus and the synthesis of rare oligosaccharides by the enzyme (2008), Appl. Microbiol. Biotechnol., 79, 433-441.
[Senoura 2009] Senoura, T.; Taguchi, H.; Ito, S.; Hamada, S.; Matsui, H.; Fukiya, S.; Yokota, A.; Watanabe, J.; Wasaki, J.; Ito, S. Identification of the cellobiose 2-epimerase gene in the genome of Bacteroides fragilis NCTC 9343 (2009), Biosci. Biotechnol. Biochem., 73, 400-406.
[Ito 2009] Ito, S.; Hamada, S.; Ito, H.; Matsui, H.; Ozawa, T.; Taguchi, H.; Ito, S. Site-directed mutagenesis of possible catalytic residues of cellobiose 2-epimerase from Ruminococcus albus (2009), Biotechnol. Lett., 31, 1065-1071.
[Park 2011] Park, C.S.; Kim, J.E.; Choi, J.G.; Oh, D.K. Characterization of a recombinant cellobiose 2-epimerase from Caldicellulosiruptor saccharolyticus and its application in the production of mannose from glucose (2011), Appl. Microbiol. Biotechnol., 92, 1187-1196.
[Kim 2012a] Kim, Y.S.; Oh, D.K. Lactulose production from lactose as a single substrate by a thermostable cellobiose 2-epimerase from Caldicellulosiruptor saccharolyticus (2012), Biores. Technol., 104, 668-672.
[Ojima 2011] Ojima, T.; Saburi, W.; Sato, H.; Yamamoto, T.; Mori, H.; Matsui, H. Biochemical characterization of a thermophilic cellobiose 2-epimerase from a thermohalophilic bacterium, Rhodothermus marinus JCM9785 (2011), Biosci. Biotechnol. Biochem., 75, 2162-2168.
[Sato 2012] Sato, H.; Saburi, W.; Ojima, T.; Taguchi, H.; Mori, H.; Matsui, H. Immobilization of a thermostable cellobiose 2-epimerase from Rhodothermus marinus JCM9785 and continuous production of epilactose (2012), Biosci. Biotechnol. Biochem., 76, 1584-1587.
[Kim 2012b] Kim, J.E.; Kim, Y.S.; Kang, L.W.; Oh, D.K. Characterization of a recombinant cellobiose 2-epimerase from Dictyoglomus turgidum that epimerizes and isomerizes beta-1,4- and alpha-1,4-gluco-oligosaccharides (2012), Biotechnol. Lett., 34, 2061-2068.
[Fujiwara 2013] Fujiwara, T.; Saburi, W.; Inoue, S.; Mori, H.; Matsui, H.; Tanaka, I.; Yao, M. Crystal structure of Ruminococcus albus cellobiose 2-epimerase: structural insights into epimerization of unmodified sugar (2013), FEBS Lett., 587, 840-846.
[Fujiwara 2014] Fujiwara, T.; Saburi, W.; Matsui, H.; Mori, H.; Yao, M. Structural insights into the epimerization of beta-1,4-linked oligosaccharides catalyzed by cellobiose 2-epimerase, the sole enzyme epimerizing non-anomeric hydroxyl groups of unmodified sugars (2014), J. Biol. Chem., 289, 3405-3415.
[Wasaki 2015] Wasaki, J.; Taguchi, H.; Senoura, T.; Akasaka, H.; Watanabe, J.; Kawaguchi, K.; Komata, Y.; Hanashiro, K.; Ito, S. Identification and distribution of cellobiose 2-epimerase genes by a PCR-based metagenomic approach (2015), Appl. Microbiol. Biotechnol., 99, 4287-4295 .
[Wu 2017] Wu, L.; Xu, C.; Li, S.; Liang, J.; Xu, H.; Xu, Z. Efficient production of lactulose from whey powder by cellobiose 2-epimerase in an enzymatic membrane reactor (2017), Biores. Technol., 233, 305-312 .
[Saburi 2015] Saburi, W.; Tanaka, Y.; Muto, H.; Inoue, S.; Odaka, R.; Nishimoto, M.; Kitaoka, M.; Mori, H. Functional reassignment of Cellvibrio vulgaris EpiA to cellobiose 2-epimerase and an evaluation of the biochemical functions of the 4-O-beta-D-mannosyl-D-glucose phosphorylase-like protein, UnkA (2015), Biosci. Biotechnol. Biochem., 79, 969-977 .
[Saburi 2016] Saburi, W. Functions, structures, and applications of cellobiose 2-epimerase and glycoside hydrolase family 130 mannoside phosphorylases (2016), Biosci. Biotechnol. Biochem., 80, 1294-1305 .
[Park 2013] Park, C.; Kim, J.; Lee, S.; Kim, Y.; Kang, L.; Oh, D. Characterization of a recombinant mannobiose 2-epimerase from Spirochaeta thermophila that is suggested to be a cellobiose 2-epimerase (2013), Biotechnol. Lett., 35, 1873-1880 .
[Shen 2016] Shen, Q.; Zhang, Y.; Yang, R.; Pan, S.; Dong, J.; Fan, Y.; Han, L. Enhancement of isomerization activity and lactulose production of cellobiose 2-epimerase from Caldicellulosiruptor saccharolyticus (2016), Food Chem., 207, 60-67 .
[Wang 2015] Wang, M.; Yang, R.; Hua, X.; Shen, Q.; Zhang, W.; Zhao, W. Lactulose production from lactose by recombinant cellobiose 2-epimerase in permeabilised Escherichia coli cells (2015), Int. J. Food Sci. Technol., 50, 1625-1631 .
[Kuschel 2017] Kuschel, B.; Seitl, I.; Glueck, C.; Mu, W.; Jiang, B.; Stressler, T.; Fischer, L. Hidden reaction mesophilic cellobiose 2-epimerases produce lactulose (2017), J. Agric. Food Chem., 65, 2530-2539 .
[Krewinkel 2014] Krewinkel, M.; Gosch, M.; Rentschler, E.; Fischer, L. Epilactose production by 2 cellobiose 2-epimerases in natural milk (2014), J. Dairy Sci., 97, 155-161 .
[Krewinkel 2015] Krewinkel, M.; Kaiser, J.; Merz, M.; Rentschler, E.; Kuschel, B.; Hinrichs, J.; Fischer, L. Novel cellobiose 2-epimerases for the production of epilactose from milk ultrafiltrate containing lactose (2015), J. Dairy Sci., 98, 3665-3678 .
[Chen 2015] Chen, Q.; Zhang, W.; Zhang, T.; Jiang, B.; Mu, W. Characterization of an epilactose-producing cellobiose 2-epimerase from Thermoanaerobacterium saccharolyticum (2015), J. Mol. Catal. B, 116, 39-44 .
[Shen 2015] Shen, Q.; Zhang, Y.; Yang, R.; Hua, X.; Zhang, W.; Zhao, W. Thermostability enhancement of cellobiose 2-epimerase from Caldicellulosiruptor saccharolyticus by site-directed mutagenesis (2015), J. Mol. Catal. B, 120, 158-164 .
[Kuschel 2016] Kuschel, B.; Claaßen, W.; Mu, W.; Jiang, B.; Stressler, T.; Fischer, L. Reaction investigation of lactulose-producing cellobiose 2-epimerases under operational relevant conditions (2016), J. Mol. Catal. B, 133, S80-S87 .
[Chen 2017] Chen, Q.; Levin, R.; Zhang, W.; Zhang, T.; Jiang, B.; Stressler, T.; Fischer, L.; Mu, W. Characterisation of a novel cellobiose 2-epimerase from thermophilic Caldicellulosiruptor obsidiansis for lactulose production (2017), J. Sci. Food. Agric., 97, 3095-3105 .
[Park 2017] Park, A.R.; Kim, J.S.; Jang, S.W.; Park, Y.G.; Koo, B.S.; Lee, H.C. Rational modification of substrate binding site by structure-based engineering of a cellobiose 2-epimerase in Caldicellulosiruptor saccharolyticus (2017), Microb. Cell Fact., 16, 224 .